Reaction: Oxypurinol-7-riboside (MNXM744806) [side 1] = Oxypurinol-7-riboside (MNXM744806) [side 2]
Mass and charge balanced. Transport between compartments.
Compounds:
- Oxypurinol-7-riboside (MNXM744806; biggM:oxy7rb), C10H12N4O7, charge 0, SMILES O=C1NC(=O)C2=C(N1)N(OC1OCC(O)C(O)C1O)N=C2

The same reaction in each source database:
- BiGG: Oxypurinol-7-riboside [model boundary] = Oxypurinol-7-riboside [extracellular]
- BiGG: Oxypurinol-7-riboside [extracellular] = Oxypurinol-7-riboside [cytosol]
- VMH: oxypurinol-7-riboside [cytosol] => oxypurinol-7-riboside [extracellular]

Names: Exchange reaction for oxypurinol-7-riboside in hepatic vein; Release of oxypurinol-7-riboside into hepatic vein

Source identifiers: BiGG EX_oxy7rb_e, BiGG OXYPR7tehv, VMH OXYPR7tehv
MetaNetX MNXR156955
